Pathway figure: Human CARD9 signaling pathway
Paper: Inherited CARD9 deficiency: invasive disease caused by ascomycete fungi in previously healthy children and adults. Emilie Corvilain, et al. J Clin Immunol. 2018 Aug;38(6):656-693. PMC6157734, F2
Candidate Homo sapiens genes, from OCR of the figure and alias matching: SYK, CARD9, HRAS, BCL10, MALT1, CSF2, IL1B, IL6, CXCL1, CXCL2
